Pathway figure: Identification of subgenome dominance and KEGG enrichment analysis
Paper: DNA Methylation and Subgenome Dominance Reveal the Role of Lipid Metabolism in Jinhu Grouper Heterosis. Yang Liu, et al. Int J Mol Sci. 2024 Sep;25(17). PMC11396105, F8
Candidate Homo sapiens genes, from OCR of the figure and alias matching: ARSL, DEGS1, PPARA, PPARD, PPARG, CD36, FAT1

Caption: The identification of subgenome dominance and KEGG enrichment analysis. (A) Subgenome expression dominance in pituitarium, liver and muscle tissues, and the shared and specially homoeologous genes among different tissues and genome references. In the red triangle, the letters of P, L, and M represented these homoeologous genes coming from the three test tissues. (B) KEGG results of specifically subgenome bias DEGs from paternal and maternal references. The key pathways are shown in red font. ASE represented allele-specific expression. DEGs represented differentially expressed genes. P, L and M represented pituitarium, liver and muscle. Pa and Ma severally represented paternal and maternal genomic alignments. The red color text and the yellow dashed box represented paternal genome alignment, while the blue color text and the yellow dashed box represented maternal genome alignment
